MNXR193037: reaction in the MetaNetX namespace

Reaction: UDP + beta-D-Glc-(1->4)-beta-D-Glc-(1->3)-alpha-D-Gal-diphosphoundecaprenol + H(+) = beta-D-Glc-(1->3)-alpha-D-Gal-PP-Und + UDP-alpha-D-glucose
Mass and charge balanced.
Compounds:
- UDP (MNXM1102128; chebi:58223), C9H11N2O12P2, charge -3, SMILES O=C1C=CN([C@@H]2O[C@H](COP(=O)([O-])OP(=O)([O-])[O-])[C@@H](O)[C@H]2O)C(=O)N1
- beta-D-Glc-(1->4)-beta-D-Glc-(1->3)-alpha-D-Gal-diphosphoundecaprenol (MNXM1132305; metacycM:CPD-23224), C73H120O22P2, charge -2, SMILES C/C=C(/C)CC/C=C(/C)CC/C=C(/C)CC/C=C(/C)CC/C=C(/C)CC/C=C(/C)CC/C=C(/C)CC/C=C(/C)CC/C=C(\C)CC/C=C(\C)CC/C=C(\C)COP(=O)([O-])OP(=O)([O-])O[C@H]1O[C@H](CO)[C@H](O)[C@H](O[C@@H]2O[C@H](CO)[C@@H](O[C@@H]3O[C@H](CO)[C@@H](O)[C@H](O)[C@H]3O)[C@H](O)[C@H]2O)[C@H]1O
- H(+) (MNXM1; mnx:PROTON), H, charge 1, SMILES [H+]
- beta-D-Glc-(1->3)-alpha-D-Gal-PP-Und (MNXM1132304; metacycM:CPD-23223), C67H110O17P2, charge -2, SMILES C/C=C(/C)CC/C=C(/C)CC/C=C(/C)CC/C=C(/C)CC/C=C(/C)CC/C=C(/C)CC/C=C(/C)CC/C=C(/C)CC/C=C(\C)CC/C=C(\C)CC/C=C(\C)COP(=O)([O-])OP(=O)([O-])O[C@H]1O[C@H](CO)[C@H](O)[C@H](O[C@@H]2O[C@H](CO)[C@@H](O)[C@H](O)[C@H]2O)[C@H]1O
- UDP-alpha-D-glucose (MNXM1364019; chebi:58885), C15H22N2O17P2, charge -2, SMILES O=C1C=CN([C@@H]2O[C@H](COP(=O)([O-])OP(=O)([O-])O[C@H]3O[C@H](CO)[C@@H](O)[C@H](O)[C@H]3O)[C@@H](O)[C@H]2O)C(=O)N1
EC numbers: 2.4.1

The same reaction in each source database:
- MetaCyc RXN-21323: UDP-alpha-D-glucose + beta-D-Glc-(1->3)-alpha-D-Gal-PP-Und => beta-D-Glc-(1->4)-beta-D-Glc-(1->3)-alpha-D-Gal-diphosphoundecaprenol + UDP + H+
